Relations of Homo sapiens MIR15B in Comparative Toxicogenomics Database, through Pathway Commons
This database curates links between chemicals and genes. Its gene-to-gene pairs are inferred by rule, often only because both genes are linked to the same chemical, so the cited papers may not show a direct effect.

MIR15B changes the state of CASP3 [PMID 30302821].
MIR15B is affected by 17beta-estradiol [PMID 22403704]; 17beta-hydroxy-5alpha-androstan-3-one [PMID 25846647]; Arsenic Trioxide [PMID 22967415]; Butylbenzyl phthalate [PMID 31629899]; DDT [PMID 22403704]; N-acetylsphingosine [PMID 20145152]; N-methyl-4-phenylpyridinium [PMID 29217406, 30302821]; Zinc deficiency [PMID 22171008]; all-trans-retinoic acid [PMID 18941112, 22967415, 23284745]; arsenite(3-) [PMID 22728250, 33080309]; bisphenol A [PMID 22403704]; cadmium atom [PMID 22562489]; cadmium dichloride [PMID 20145152]; chenodeoxycholic acid [PMID 27174168]; cisplatin [PMID 20145152, 24880025]; crocidolite asbestos [PMID 32311379]; doxorubicin [PMID 26842497]; formaldehyde [PMID 21147603]; hydrogen peroxide [PMID 26339600]; hydroquinone [PMID 28733890]; mono(2-ethylhexyl) phthalate [PMID 30481674]; morphine [PMID 20564181]; progesterone [PMID 22950660, 30328349]; rifampicin [PMID 24552687]; sodium arsenite [PMID 28972549].